Kulyashov2020 - Genome-Scale Metabolic Model for Geobacillus icigianus (BioModels BIOMD0000001091): Glycerolipid metabolism
Organism: Geobacillus icigianus
4 reactions and 21 genes.
The model assigns no subsystems; reactions are grouped by the KEGG pathway of their KEGG reaction, so a group may be only a fragment of its pathway.

1. ATP:glycerol 3-phosphotransferase (GLYK), EC 2.7.1.30
   ATP + Glycerol <-> ADP + Glycerol-3-phosphate + H+  (cytosol)
   Genes: EP10_13385 and KFX32082.1

2. Glycerol:NAD+ oxidoreductase (ALCD19), EC 1.1.1.21, 1.1.1.-, 1.1.1.1, 1.1.1.72
   Glycerol + NAD <-> D-Glyceraldehyde + H+ + NADH  (cytosol)
   Genes: KFX34733.1 and KFX34691.1 and KFX31005.1 and KFX31594.1 and EP10_06275 and EP10_06035 and KFX36073.1 and EP10_18160

3. D-Glyceraldehyde:NAD+ oxidoreductase (ALDD8x), EC 1.2.1.3
   D-Glyceraldehyde + H2O + NAD -> Glycerate + 2 H+ + NADH  (cytosol)
   Genes: KFX35753.1 and EP10_03375 and KFX31007.1 and KFX31370.1 and EP10_02870 and KFX34696.1 and KFX35669.1 and EP10_18170

4. ATP:(R)-glycerate 3-phosphotransferase (GLYCK), EC 2.7.1.31
   ATP + Glycerate <-> 3-Phosphoglycerate + ADP + H+  (cytosol)
   Genes: (KFX36615.1 and EP10_01075) or KFX33419.1

Genes: KFX36615.1, EP10_01075, KFX33419.1, EP10_13385, KFX32082.1, KFX34733.1, KFX34691.1, KFX31005.1, KFX31594.1, EP10_06275, EP10_06035, KFX36073.1, EP10_18160, KFX35753.1, EP10_03375, KFX31007.1, KFX31370.1, EP10_02870, KFX34696.1, KFX35669.1, EP10_18170